GARS1-DT (Homo sapiens): relations recorded in Comparative Toxicogenomics Database

GARS1-DT is affected by N,N-diethyl-m-toluamide [PMID 28991164]; fipronil [PMID 28991164]; gold molecular entity [PMID 34973136]; hydroquinone [PMID 31256213]; sodium arsenite [PMID 34032870].